Yatein Biosynthesis (MetaCyc pathway class)

ModelSEED biochemistry holds 8 reactions in this class.

Broader classes: Lignan Biosynthesis; Phenylpropanoid Derivative Biosynthesis; Secondary Metabolite Biosynthesis

Pathways whose reactions all fall in this class (2):
- yatein biosynthesis I (4 reactions)
- yatein biosynthesis II (4 reactions)